Pathway figure: Functional features of gingivitis-associated microbiota
Paper: Predictive modeling of gingivitis severity and susceptibility via oral microbiota. Shi Huang, et al. ISME J. 2014 Sep;8(9):1768-1780. PMC4139724, F3
Possible Homo sapiens genes, matched automatically to the figure's text: HLA-DRB1, FLI1, FIGN

Caption: Functional features of gingivitis-associated microbiota. (a) Procrustes analysis of 16S rRNA gene sequences (PCA) against COGs. Each point represented a plaque microbiota and was colored according to the clinical status. The arrow end of each line connected to the 16S rRNA data for the sample, whereas the other end connected to the functional annotation. The fit of each Procrustes transformation over the first four dimensions was reported as the P-value by 10 000 Monte Carlo label permutations. (b) Functional distinctions between healthy and gingivitis microbiota. PCA showed that disease state significantly affected the microbial functional structure. The effects of disease state on the microbial functions appeared to be well separated by the first axis. (c) The 33 gingivitis-enriched orthologous groups that encode components of the flagellar biosynthesis pathway. The schematic was adapted from KEGG, with gene names of the corresponding KO (KEGG Ortholog) highlighted in red.
